Reaction: beta-hydroxydecanoyl-beta-hydroxydecanoyl-S-CoA (MNXM10808) + CoA (MNXM727276) = 2 (3S)-hydroxydecanoyl-CoA (MNXM1104681)
Not balanced or not checked.
Compounds:
- beta-hydroxydecanoyl-beta-hydroxydecanoyl-S-CoA (MNXM10808; seedM:cpd17045)
- CoA (MNXM727276; chebi:57287), C21H32N7O16P3S, charge -4, SMILES CC(C)(COP(=O)([O-])OP(=O)([O-])OC[C@H]1O[C@@H](N2C=NC3=C2N=CN=C3N)[C@H](O)[C@@H]1OP(=O)([O-])[O-])[C@@H](O)C(=O)NCCC(=O)NCCS
- (3S)-hydroxydecanoyl-CoA (MNXM1104681; chebi:62616), C31H50N7O18P3S, charge -4, SMILES CCCCCCC[C@H](O)CC(=O)SCCNC(=O)CCNC(=O)[C@H](O)C(C)(C)COP(=O)([O-])OP(=O)([O-])OC[C@H]1O[C@@H](N2C=NC3=C2N=CN=C3N)[C@H](O)[C@@H]1OP(=O)([O-])[O-]

The same reaction in each source database:
- ModelSEED: 2 (S)-Hydroxydecanoyl-CoA = CoA + beta-hydroxydecanoyl-beta-hydroxydecanoyl-S-CoA

Names: poly(3-hydroxyalkanoic acid) synthase; PHAC

Source identifiers: ModelSEED rxn13888
MetaNetX MNXR137801
